WWC2: pathway-derived functional interactions
Reactome functional interaction network. Organism: Homo sapiens.

- WWC2 is acted on by [expression control] EP300, FOS, FOSL1, JUND.